Glutamate racemase (murI, PA4662)

Organism: Pseudomonas aeruginosa PAO1
General function: Involved in racemase and epimerase activity, acting on amino acids and derivatives
Specific function: Provides the (R)-glutamate required for cell wall biosynthesis

Metabolites:
D-Glutamic acid; L-Glutamate

Gene Ontology:
Function: amino-acid racemase activity; catalytic activity; glutamate racemase activity; isomerase activity; racemase and epimerase activity; racemase and epimerase activity, acting on amino acids and derivatives
Process: aminoglycan metabolic process; carbohydrate metabolic process; glycosaminoglycan metabolic process; metabolic process; peptidoglycan biosynthetic process; peptidoglycan metabolic process; polysaccharide metabolic process; primary metabolic process